Stearidonoyl-CoA (cpd14884) in ModelSEED biochemistry

formula C39H58N7O17P3S, charge -4, mass 1022.0; SMILES CC/C=C\C/C=C\C/C=C\C/C=C\CCCCC(=O)SCCNC(=O)CCNC(=O)[C@H](O)C(C)(C)COP(=O)([O-])OP(=O)([O-])OC[C@H]1O[C@@H](n2cnc3c(N)ncnc32)[C@H](O)[C@@H]1OP(=O)([O-])[O-]; InChIKey DDHCSALWDPRVCN-USWKVXSKSA-J

Synonyms: (6Z,9Z,12Z,15Z)-Octadecatetraenoyl-CoA; (6Z,9Z,12Z,15Z)-octadeca-6,9,12,15-tetraenoyl-coA; (6Z,9Z,12Z,15Z)-octadecatetraenoyl-CoA; (6Z,9Z,12Z,15Z)-octadecatetraenoyl-coenzyme A(4-); 3'-phosphonatoadenosine 5'-{3-[(3R)-3-hydroxy-4-({3-[(2-{[(6Z,9Z,12Z,15Z)-octadeca-6,9,12,15-tetraenoyl]sulfanyl}ethyl)amino]-3-oxopropyl}amino)-2,2-dimethyl-4-oxobutyl] diphosphate}

KEGG C16163; MetaCyc CPD-14392; ChEBI 71489; BiGG strdnccoa

Formed in:
- O2 + AH2 + alpha-Linolenoyl-CoA <=> 2 H2O + A + Stearidonoyl-CoA (rxn07723, EC 1.14.19.3)
- O2 + 2 H+ + alpha-Linolenoyl-CoA + 2 FERROCYTOCHROME-B5 <=> 2 H2O + Stearidonoyl-CoA + 2 FERRICYTOCHROME-B5 (rxn45123)
- O2 + 2 H+ + alpha-Linolenoyl-CoA + Donor-H2 <=> 2 H2O + Stearidonoyl-CoA + Sulfur-Acceptors (rxn50565)
- O2 + 2 H+ + gamma-Linolenoyl-CoA + 2 Fe(II)-[cytochrome b5] <=> 2 H2O + Stearidonoyl-CoA + 2 Fe(III)-[cytochrome b5] (rxn51498)
- O2 + 2 H+ + alpha-Linolenoyl-CoA + 2 Fe(II)-[cytochrome b5] <=> 2 H2O + Stearidonoyl-CoA + 2 Fe(III)-[cytochrome b5] (rxn52410)
Consumed in:
- H+ + RH + Stearidonoyl-CoA <=> CoA + CPD-17278 (rxn44239)
- H+ + Malonyl-CoA + Stearidonoyl-CoA <=> CoA + CO2 + (8Z,11Z,14Z,17Z)-3-oxoicosa-8,11,14,17-tetraenoyl-CoA (rxn47720)